Regulon: Lp_3221 regulon
Organism: Lactobacillus rhamnosus GG
Source: RegPrecise 3
Regulator type: Transcription factor
Regulation mode: repressor
Size: 4 genes in 2 operons
Method: comparative genomics reconstruction; positions are relative to the first gene's start codon
Biological process: Sugar utilization
Regulator family: LacI
Regulator locus tag: LGG_02106
Regulog: Lp_3221 - Lactobacillaceae

Regulated operons:
Operon agl4-scrT-scrT
  Site: ATATGGAATCGATACCACAT at -39 (score 6.5)
  agl4 (LGG_02105): Oligo-1,6-glucosidase
  scrT (LGG_02104): PTS system, sucrose-specific IIABC component (EC 2.7.1.69)
  scrT (LGG_02103): PTS system, sucrose-specific IIABC component (EC 2.7.1.69)
Operon lp_3221
  Site: GTATGAAATCGATTCCATAA at -38 (score 6.3)
  lp_3221 (LGG_02106): Predicted sugar utilization transcriptional regulator, LacI family
